SynGO synapse annotation of Cnr1
Organism: Mus musculus
Type: Gene Ontology causal activity model
Rationale: CB1 localized in mitochondria (mtCB1) regulates mitochondrial respiration: using purified mitochondria from wild-type (WT) or CB1-/- brains it is shown that treatment with CB1 receptor agonists WIN (Figure 3) or THC (Figure 4a-c) reduces respiration, cAMP levels and PKA activity in neuronal mitochondria. Depolarization of CA1 postsynaptic pyramidal neurons mobilizes endocannabinoids, which retrogradely activate presynaptic CB1 receptors, transiently decreasing GABAergic inhibitory neurotransmission in a process known as depolarization-induced suppression of inhibition (DSI), an endocannabinoid-dependent form of short-term plasticity of inhibitory neurotransmission in the hippocampus. DSI is fully blocked by cell-permeant CB1 antagonists (AM251) but only partially blocked by cell-impermeant CB1 antagonists (hemopressin) (Figure 6A), indicating a contribution of mtCB1 activation in DSI. In addition, suppression similar to the one obtained by DSI is found only with cell-permeant agonists of CB1 (HU210) but not with cell-impermeant versions (biotinylated-HU210). Also, HU210 occludes DSI completely, whereas biotinylated-HU210 only occludes it partially, suggesting again a contribution of mtCB1 activation for DSI (Figure 6C). mtCB1 activation also results in reduced mitochondrial respiration and, additionally, direct inhibition of complex I activity using rotenone also mimics DSI, suggesting that endocannabinoid-induced DSI depends on mitochondrial respiration, which would be controlled by mtCB1 (Figure 7).. Experimental description: Female mice (2-4 months old) were used for anatomy and biochemistry. Mice 20-30 d old of both sexes were used for electrophysiology.

Annotated activities:
1. activity of Cnr1 [PMID 22388959]
   part of: regulation of ATP metabolic process (occurs in presynapse (occurs in GABA-ergic synapse (part of hippocampal formation))) [PMID 22388959]
2. activity of Cnr1 [PMID 22388959]
   part of: regulation of ATP metabolic process (occurs in presynapse) [PMID 22388959]

Gene products: Cnr1